Circadian regulation of drug response in mental disorders
Integrated bioinformatics and interaction analysis to advance chronotherapies for mental disorders. Apoorva Bhatnagar, et al. Front Pharmacol. 2024;15(NA). PMC11655208, F4

Circadian regulation of drug response in mental disorders. The figure visually represents the circadian regulations of the components of five key signaling pathways of the brain that are frequently targeted by the majority of mental disorder drugs (FDR <0.05, fold enrichment >2.5, count >5). The rhythmicity symbols specify the transcript level rhythmicity (JTK Q < 0.1, period 24 ± 3 h) of that component in the particular signaling pathway. (A)The neuroactive ligand-receptor interaction pathway encompasses G protein-coupled receptors (GPCRs) for neurotransmitters such as dopamine, serotonin, GABA, and acetylcholine, along with downstream effectors like calcium ion channels, cAMP, cGMP, PKA, and PKG. The downstream signaling cascades are displayed in panels (B–E), which play crucial roles in the pathophysiology of various psychiatric disorders by affecting gene expression, neuronal excitability, responses, and synaptic plasticity (Perez and Tardito, 2001; Reierson et al., 2011; Nakao et al., 2021). These pathways are closely intertwined and form a complex signaling network. A partial view of these interconnected pathways encompassing several rhythmic drug targets is depicted here. The complete pathway diagrams with rhythmic drug targets are shown in Supplementary Figure S5. Signaling pathways impacted by mental disorder drugs were retrieved from the DAVID database (https://david.ncifcrf.gov/). The rhythmicity of each component involved was investigated using the CircaDB database (http://circadb.hogeneschlab.org/). Created with BioRender.com

Candidate Homo sapiens genes, from OCR of the figure and alias matching: PPARG, TNC, AMH, DDC, COMT, CA12, CA13
